Schematic drawing of metabolic routes possibly involved in lactate utilization in C
Peroxisomal Fatty Acid β-Oxidation Is Not Essential for Virulence of Candida albicans . Katarzyna Piekarska, et al. Eukaryot Cell. 2006 Nov;5(11):1847-1856. PMC1694795, F7

Schematic drawing of metabolic routes possibly involved in lactate utilization in C. albicans. The figure shows the lactate transporters JEN1 and JEN2, the l-lactate dehydrogenase CYB2, the pyruvate decarboxylase pathway or “pyruvate dehydrogenase bypass” (highlighted with thick arrows), the tricarboxylic acid cycle, and the glyoxylate bypass. Other abbreviations: PDC, pyruvate decarboxylase; PYC, pyruvate carboxylase; PDA/B, pyruvate dehydrogenase complex; ALD, acetaldehyde dehydrogenase; ACS, acetyl-CoA synthase; YAT, carnitine acetyltransferase; ICL, isocitrate lyase; MLS, malate synthase; MDH, malate dehydrogenase. For details see text.
